enabled by amh Drer
GO-CAM causal activity model. Organism: Danio rerio.
Gene products: amh

Activities:
1. activity of amh [mutant phenotype: PMID 31399485]
   is causally upstream of or within development of primary male sexual characteristics [mutant phenotype: PMID 31399485]
2. activity of amh [mutant phenotype: PMID 31399485]
   is causally upstream of or within gonad development [mutant phenotype: PMID 31399485]